MNXR199566: steroid 22S-hydroxylase

Reaction: a C29-steroid + a reduced flavin + O2 = a (22S)-22-hydroxy C29-steroid + an oxidized flavin + H2O
Not balanced or not checked.
Compounds:
- a C29-steroid (MNXM1376290; chebi:188923), C29H52, charge 0, SMILES CCC(CCC(C)C1CCC2C3CCC4CCCCC4(C)C3CCC12C)C(C)C
- a reduced flavin (MNXM728238; chebi:62787), C12H11N4O2*, charge 0, SMILES [*]N1C2=CC(C)=C(C)C=C2NC2=C1NC(=O)NC2=O
- O2 (MNXM735438; chebi:15379), O2, charge 0, SMILES O=O
- a (22S)-22-hydroxy C29-steroid (MNXM1376291; chebi:188924), C29H52O, charge 0, SMILES CCC(C[C@H](O)C(C)C1CCC2C3CCC4CCCCC4(C)C3CCC21C)C(C)C
- an oxidized flavin (MNXM729100; chebi:60531), C12H8N4O2*, charge -1, SMILES [*]N1C2=CC(C)=C(C)C=C2N=C2C(=O)[N-]C(=O)N=C21
- H2O (WATER; mnx:WATER), H2O, charge 0, SMILES [H]O[H]
EC numbers: 1.14.14.178 (steroid 22S-hydroxylase)

The same reaction in each source database:
- MetaCyc RXN-22827: a C29  steroid + dioxygen + a reduced [NADPH-hemoprotein reductase] => a (22S)-22-hydroxy-C29-steroid + H2O + an oxidized [NADPH-hemoprotein reductase]
